hsa-miR-7-5p
Organism: Homo sapiens
Identifier: MIMAT0000252

Regulation collected from pathway and interaction resources:
1. HNF4A (Hepatocyte nuclear factor 4-alpha) induces transcription of hsa-miR-7-5p [TransmiR; PMID 24752868]
2. ILF2 (Interleukin enhancer-binding factor 2) represses transcription of hsa-miR-7-5p [TransmiR; PMID 27519414]
3. ILF3 (Interleukin enhancer-binding factor 3) represses transcription of hsa-miR-7-5p [TransmiR; PMID 27519414]
4. MYC (Myc proto-oncogene protein) induces transcription of hsa-miR-7-5p [TransmiR; PMID 20978205]
5. MYCN (N-myc proto-oncogene protein) induces transcription of hsa-miR-7-5p [TransmiR; PMID 27167114]
6. RELA (Transcription factor p65) represses transcription of hsa-miR-7-5p [TransmiR; PMID 26261179]
7. SOX2 (Transcription factor SOX-2) induces transcription of hsa-miR-7-5p [TransmiR; PMID 25156079]
8. TP53 (Cellular tumor antigen p53) represses transcription of hsa-miR-7-5p [TransmiR; PMID 26886852]